Pathway figure: The sketch map of the synthesis pathway of chlorogenic acid in L
Paper: Different Gene Expression Patterns between Leaves and Flowers in Lonicera japonica Revealed by Transcriptome Analysis. Libin Zhang, et al. Front Plant Sci. 2016;7:637. PMC4861853, F4

Caption: The sketch map of the synthesis pathway of chlorogenic acid in L. japonica. The red rectangles indicate up-regulated genes including SK1, C4H, and HCT genes.
